Curated chemical-gene interactions, Comparative Toxicogenomics Database
Organism: Chironomus dilutus

Effects on cell and tissue processes:
- [azoxystrobin affects ATP metabolic process] which results in decreased abundance of the compound, in Mitochondria (PMID 32339800)

Compound: Adenosine Triphosphate (MeSH D000255)
